cis-4-(1'-Hydroxynaphth-2'-yl)-2-oxobut-3-enoate (cpd08278) in ModelSEED biochemistry

formula C14H9O4, charge -1, mass 241.0; SMILES O=C([O-])C(=O)/C=C/c1ccc2ccccc2c1O; InChIKey XAFGQLAMLVMFHU-BQYQJAHWSA-M

KEGG C11426

Consumed in:
- cis-4-(1'-Hydroxynaphth-2'-yl)-2-oxobut-3-enoate => 2-Hydroxy-2H-benzo[h]chromene-2-carboxylate (rxn03914, EC 5.1.2.-)
- H2O + cis-4-(1'-Hydroxynaphth-2'-yl)-2-oxobut-3-enoate <=> Pyruvate + 1-Hydroxy-2-naphthaldehyde (rxn03920, EC 4.1.2.-)